Zur regulon
Streptomyces coelicolor A3(2), CollecTF

Regulator gene: M9TRG5

Repressed targets (9):
- SCO3428: site TGGAATTCATTTTCA at NC_003888.3:3791117-3791131, DNAse footprinting, PMID 17416659; site TATCTTACTGAAAATGAATTCCATTAACAGCTAGG at NC_003888.3:3791109-3791143, DNAse footprinting, EMSA, Multiple sequence alignment (MSA), S1 nuclease protection, Visual sequence inspection, PMID 17400736
- SCO2505: site TGACAACGGTTTCCA at NC_003888.3:2703968-2703982, DNAse footprinting, EMSA, PMID 17416659; site TGAAAATGAGTGTCA at NC_003888.3:2703990-2704004, DNAse footprinting, EMSA, PMID 17416659; site TTGACAACGGTTTCCATATTTGTTGAAAATGAGTGTCATGAACGTACG at NC_003888.3:2703967-2704014, DNAse footprinting, EMSA, Multiple sequence alignment (MSA), S1 nuclease protection, Visual sequence inspection, PMID 17400736
- SCO7682: site ATGATTATCATTTCTA at NC_003888.3:8506199-8506214, DNA-array expression analysis, EMSA, PSSM site search, qPCR [quantitative real-time], PMID 19915027
- SCO7676: site ATGAATGTCGTTTTCT at NC_003888.3:8498988-8499003, DNA-array expression analysis, EMSA, PSSM site search, qPCR [quantitative real-time], PMID 19915027
- SCO0475: site TTGAACATGATTTTCA at NC_003888.3:497376-497391, DNA-array expression analysis, EMSA, PSSM site search, qPCR [quantitative real-time], PMID 19915027
Operon SCO3428 to SCO3427
  - SCO3427
- SCO0436: site CACATTCAACATGAACATCGTTTTCATGTAGG at NC_003888.3:457420-457451, DNAse footprinting, EMSA, Multiple sequence alignment (MSA), S1 nuclease protection, Visual sequence inspection, PMID 17400736
Operon SCO2505 to SCO2507
  - SCO2506
  - SCO2507
